Protective mechanism of dexmedetomidine against multiorgan dysfunction
Research status and advances in dexmedetomidine for sepsis-induced multiple organ dysfunction syndrome (Review). Ming-Wei Liu, et al. Int J Mol Med. 2025 Jun;55(6). PMC12045470, F2

Protective mechanism of dexmedetomidine against multiorgan dysfunction. LPS regulate tissue cell inflammation by modulating the MAPK, TLR4, or HMGB1/NF-κB signaling pathways; regulate tissue cell oxidative stress by modulating Nrf2/HO-1, P13K/Akt and NOX4 signaling pathways; and regulate cellular autophagy by modulating the P13K/Akt/mTOR signaling pathways. In addition, lipolysis can lead to endothelial damage, abnormal coagulation function and immune imbalance. Lipopolysaccharides induce multiple organ dysfunction through these mechanisms; however, dexmedetomidine alleviates lipopolysaccharide-induced multiple organ dysfunction by regulating these pathways. LPS, lipopolysaccharide; MAPK, mitogen-activated protein kinase; TLR4, Toll-like receptor 4; HMGB1, high mobility group protein box-1; NLRP3, NOD-like receptor family pyrin domain containing 3; NF-κB, Nuclear factor κB; CAT, catalase; HO-1, heme oxygenase 1; ASC, apoptosis-associated speck-like protein; NCOA4, nuclear receptor coactivator 4; GSH, glutathione; GPX4, glutathione peroxidase 4; ROS, reactive oxygen species; SOD, superoxide dismutase; GSDMD, gasdermin D

Automatic matches of the figure's words to Homo sapiens gene names (unchecked): TLR4, HMGB1, TNF, NLRP3, NCOA4, NOX4, MTOR, SOD1, CAT, GSDMD, BAX
